# UgtR regulon

Organism: Thermotoga maritima MSB8
Source: RegPrecise 3
Regulator type: Transcription factor
Regulation mode: repressor
Size: 8 genes in 1 operons
Method: comparative genomics reconstruction; positions are relative to the first gene's start codon

Regulated operons:
- ugtE-ugtF-ugtG-ugtK-TM1231-TM1230-TM1229-ugtR. Site: GTAGAAAATTTTCTAT at -80 (score 6.2). Genes: ugtE (TM1235): hypothetical sugar ABC transporter, solute-binding protein UgtE; ugtF (TM1234): hypothetical sugar ABC transporter, membrane protein UgtF; ugtG (TM1233): hypothetical sugar ABC transporter, membrane protein UgtG; ugtK (TM1232): hypothetical sugar ABC transporter, ATP-binding protein UgtK; TM1231: alpha-mannosidase-related protein, family 38; TM1230: glycosyl transferase group 1; TM1229: glycosyl transferase family 2; ugtR (TM1228): predicted sugar catabolic transcriptional regulator UgtR, RpiR family.

Biological process: Sugar utilization
Regulator family: RpiR
Regulator locus tag: TM1228
Regulog: UgtR - Thermotogales
